Propanoate metabolism in Homo sapiens
Subsystem of Recon 2, a genome-scale metabolic model of Homo sapiens, version 2.04. It holds 13 reactions and 22 genes.

1. 2-Hydroxybutyrate:NAD+ oxidoreductase, EC 1.1.1.27
   2-Hydroxybutyrate + NAD+ ⇌ H+ + 2-Oxobutanoate + NADH  (cytosol)
   Genes: (LDHAL6B) or (LDHC) or (UEVLD) or (LDHB and LDHA) or (LDHA) or (LDHAL6A) or (LDHB) or (LDHC)
   Evidence: PMID 10108, 21765

2. 3-hydroxypropionate dehydrogenase, EC 1.1.1.59
   NAD+ + 3-hydroxypropionate ⇌ H+ + NADH + 3-oxopropanoate  (cytosol)
   Evidence: PMID 4507604

3. Acetoacetyl-CoA:acetate CoA-transferase, EC 6.2.1.16
   ATP + CoA + acetoacetate → Acetoacetyl-CoA + AMP + Diphosphate  (cytosol)
   Genes: AACS
   Evidence: PMID 12623130
   Note: also EC 2.8.3.8 NCD

4. acetate-CoA ligase (ADP-forming), EC 6.2.1.13
   ATP + CoA + propionate → ADP + phosphate + Propanoyl-CoA  (cytosol)
   Genes: (ACSS2) or (ACSS2)
   Evidence: PMID 10843999
   Note: JLR- also acts on propanoate

5. 2-methylcitrate synthase, EC 2.3.3.5
   H2O + Propanoyl-CoA + Oxaloacetate → H+ + 2-methylcitrate(3-) + CoA  (cytosol)
   Evidence: PMID 426765, 4507604
   Note: NCD new EC is 2.3.3.5 - NCD

6. acetate-CoA ligase (AMP-forming), EC 6.2.1.17
   CoA + ATP + propionate → Propanoyl-CoA + AMP + Diphosphate  (mitochondrion)
   Genes: (ACSS1) or (ACSS3)
   Evidence: PMID 11150295
   Note: TDV-mitochondrial version JLR- also acts on propanoate AMF- made reaction to create AMP not ADP and changed EC

7. Propanoyl-CoA:FAD 2,3-oxidoreductase, mitochondrial, EC 1.3.99.3
   Propanoyl-CoA + FAD → FADH2 + acryloyl-CoA(4-)  (mitochondrion)
   Genes: (ACAD10) or (ACAD8) or (ACADSB) or (ACADS) or (ACAD11) or (ACADM) or (ACAD9)
   Evidence: PMID 12359132, 12359260, 15560374, 2565344, 3035565, 7698750, 8276399

8. EC:1.2.7.2
   CoA + NAD+ + 2-Oxobutanoate ⇌ CO2 + NADH + Propanoyl-CoA  (mitochondrion)
   Genes: BCKDHA and BCKDHB and DLD and DBT
   Evidence: PMID 2649080, 283398, 3718468, 9381974

9. acetyl-CoA synthase (propionate), EC 6.2.1.16
   ATP + CoA + propionate → AMP + Diphosphate + Propanoyl-CoA  (cytosol)
   Genes: (ACSS2) or (AACS) or (ACSS2)
   Evidence: PMID 10843999, 12623130

10. Acetoacetate decarboxylation (irreversible), mitochondrial, EC 4.1.1.4
   H+ + acetoacetate → CO2 + Acetone  (mitochondrion)
   Note: TDV (Voet & Voet pg 581) Non-enzymatic decarboxylation; spontaneous reaction added "m" suffix - NCD

11. 2-methylisocitrate dehydratase, EC 4.2.1.99
   H2O + (Z)-but-2-ene-1,2,3-tricarboxylate ⇌ (2S,3R)-3-hydroxybutane-1,2,3-tricarboxylate  (cytosol)
   Evidence: PMID 7675781, 856801

12. 3-hydroxypropanoate:NAD+ oxidoreductase beta-Alanine metabolism / Propanoate metabolism EC:1.1.1.59
   NAD+ + 3-hydroxypropionate → H+ + NADH + 3-oxopropanoate  (mitochondrion)
   Evidence: PMID 13672942

13. methylmalonate-semialdehyde dehydrogenase (malonic semialdehyde), mitochondrial, EC 1.2.1.27
   CoA + NAD+ + 3-oxopropanoate → CO2 + NADH + Acetyl-CoA  (mitochondrion)
   Genes: ALDH6A1
   Evidence: PMID 10947204, 1527093, 6418146
   Note: also EC 1.2.1.18 - NCD

Genes: LDHAL6B, LDHC, UEVLD, LDHB, LDHA, LDHAL6A, AACS, ACSS2, ACSS1, ACSS3, ALDH6A1, ACAD10, ACAD8, ACADSB, ACADS, ACAD11, ACADM, ACAD9, BCKDHA, BCKDHB, DLD, DBT